PML-RARA fusion
KEGG variant 5371v1, Homo sapiens
Type: 
Gene: PML  protein PML isoform 1

Variations:
translocation t(15;17)(q22;q12); COSF: 2300 2302 2304

Networks:
Transcription (cancer) (nt06240)
Acute myeloid leukemia (nt06275)

Diseases:
Acute myeloid leukemia (H00003)

References:
Scandura JM et al. Transcription factor fusions in acute leukemia: variations on a theme. Oncogene 21:3422-44 (2002) doi:10.1038/sj.onc.1205315
Steffen B et al. The molecular pathogenesis of acute myeloid leukemia. Crit Rev Oncol Hematol 56:195-221 (2005) doi:10.1016/j.critrevonc.2004.10.012
Saultz JN and Garzon R. Acute Myeloid Leukemia: A Concise Review. J Clin Med 5:E33 (2016) doi:10.3390/jcm5030033
